Kinase inhibition in autoimmunity and inflammation
Kinase inhibition in autoimmunity and inflammation. Ali A. Zarrin, et al. Nat Rev Drug Discov. 2020 Oct 19 :1-25. PMC7569567, F8

NF-κB-inducing kinase (NIK) itself is regulated at the basal level by a destruction complex, and signal-induced non-canonical NF-κB signalling involves NIK stabilization. The canonical NF-κB pathway involves activation of inhibitor of NF-κB (IKK) complex by TGFβ-activated kinase 1-binding protein 1 (TAK1), IKK-mediated NF-κB inhibitor-α (IκBα) phosphorylation and subsequent degradation, resulting in rapid and transient nuclear translocation of the NF-κB heterodimer RelA/p50. NIK protein levels remain low via active degradation using ubiquitin ligase complex, comprising tumour necrosis factor receptor-associated factor 3 (TRAF3), TRAF2 and inhibitor of apoptosis 1 and 2 (IAP1/2). Receptor activation by agonists recruits this complex to the receptor where activated IAP mediates K48 ubiquitylation and proteasomal degradation of TRAF3, resulting in stabilization and accumulation of NIK. Subsequently, NIK activates IKKα to trigger p100 phosphorylation and processing to enforce persistent activation of RelB/p52 complex to activate gene transcription. BAFF, B cell-activating factor; BCR, B cell receptor; LTβ, lymphotoxin-β; P, phosphorus; TCR, T cell receptor; TLR, Toll-like receptor; TWEAK, tumour necrosis factor-related weak inducer of apoptosis; Ub, ubiquitin.

Text mining of the figure suggests these Homo sapiens genes: BCR, CD40, LTB, RELB, RELA, TRAF3, TRAF2
